HB1 (cpd25815) in ModelSEED biochemistry

formula C26H31O5, charge -1, mass 424.0; SMILES COc1c([O-])c(C=O)c2c(c1C(C)C)C(=O)C1(C)CC=C(C)C(CC=C(C)C)C1C2=O; InChIKey JIBJRIUIIPXXGN-UHFFFAOYSA-M

Synonyms: heliocide B1

MetaCyc CPD-9745

Formed in:
- beta-Ocimene + hemigossypolone-6-methyl ether => 3 H+ + HB1 (rxn25428)
- beta-Ocimene + Acceptor + hemigossypolone-6-methyl ether <=> HB1 + Donor-H2 (rxn40786)